Pathway: dUMP biosynthesis
Organism: Brucella suis biovar 1 (strain 1330)

Class: Pyrimidine metabolism

Sub-pathway: dUMP from dCTP (dUTP route)
Step 2 of 2: Deoxyuridine 5'-triphosphate nucleotidohydrolase, gene dut (BR1675), UniProt P64005, EC 3.6.1.23
  dUTP + H2O = dUMP + diphosphate + H(+) [RHEA:10248]
  Cofactors: Mg(2+)
  Function: This enzyme is involved in nucleotide metabolism: it produces dUMP, the immediate precursor of thymidine nucleotides and it decreases the intracellular concentration of dUTP so that uracil cannot be incorporated into DNA.
  Evidence for the pathway: by sequence model
